Pathway figure: Schematic diagram shows the mechanism between EFNA4 and the PI3K/AKT pathway
Paper: Ephrin-A4 ligand promotes gastric cancer cell epithelial-mesenchymal transition via the PI3K/AKT signaling pathway. Cheng Huang, et al. Discov Oncol. 2026 Dec;17(NA). PMC13129127, F6
Text mining of the figure suggests these Homo sapiens genes: EFNA4, EPHA2, PIK3CA, PIK3CB, PIK3CD, PIK3CG, PIK3R3, PIK3R4, PIK3R5, PIK3R6, PIK3R1, PIK3R2, AKT1, AKT2, AKT3, ITK, SLC22A3

Caption: Schematic diagram shows the mechanism between EFNA4 and the PI3K/AKT pathway. As a ligand of EPHA2, EFNA4 in GC cells would bind to EPHA2 on the other GC cell membrane and activate the PI3K/AKT pathway, which would further promote GC cell proliferation, migration, and the EMT process. The Figure was partly generated using Servier Medical Art, provided by Servier, licensed under a Creative Commons Attribution 4.0 unported license(https://creativecommons.org/licenses/by/4.0/)
